Left side:
- (4R)-hydroxysphinganine [phytosphingosine(1+)]: CHEBI:64124; formula C18H40NO3, charge 1; SMILES CCCCCCCCCCCCCC[C@@H](O)[C@@H](O)[C@@H]([NH3+])CO
- hexadecanoyl-CoA [palmitoyl-CoA(4−)]: CHEBI:57379; formula C37H62N7O17P3S, charge -4; SMILES CCCCCCCCCCCCCCCC(=O)SCCNC(=O)CCNC(=O)[C@H](O)C(C)(C)COP(=O)([O-])OP(=O)([O-])OC[C@H]1O[C@@H](n2cnc3c(N)ncnc32)[C@H](O)[C@@H]1OP(=O)([O-])[O-]
Right side:
- N-hexadecanoyl-(4R)-hydroxysphinganine [N-hexadecanoylphytosphingosine]: CHEBI:65107; formula C34H69NO4, charge 0; SMILES CCCCCCCCCCCCCCCC(=O)N[C@@H](CO)[C@H](O)[C@H](O)CCCCCCCCCCCCCC
- CoA [coenzyme A(4−)]: CHEBI:57287; formula C21H32N7O16P3S, charge -4; SMILES CC(C)(COP(=O)([O-])OP(=O)([O-])OC[C@H]1O[C@@H](n2cnc3c(N)ncnc32)[C@H](O)[C@@H]1OP(=O)([O-])[O-])[C@@H](O)C(=O)NCCC(=O)NCCS
- H(+) [hydron]: CHEBI:15378; formula H, charge 1; SMILES [H+]
Reaction SMILES (left to right): CCCCCCCCCCCCCC[C@@H](O)[C@@H](O)[C@@H]([NH3+])CO.CCCCCCCCCCCCCCCC(=O)SCCNC(=O)CCNC(=O)[C@H](O)C(C)(C)COP(=O)([O-])OP(=O)([O-])OC[C@H]1O[C@@H](N2C=NC3=C2N=CN=C3N)[C@H](O)[C@@H]1OP(=O)([O-])[O-]>>CCCCCCCCCCCCCCCC(=O)N[C@@H](CO)[C@H](O)[C@H](O)CCCCCCCCCCCCCC.CC(C)(COP(=O)([O-])OP(=O)([O-])OC[C@H]1O[C@@H](N2C=NC3=C2N=CN=C3N)[C@H](O)[C@@H]1OP(=O)([O-])[O-])[C@@H](O)C(=O)NCCC(=O)NCCS.[H+]
Status: approved, chemically balanced.

Enzymes curated in Swiss-Prot (5 proteins, 3 organisms):
- Arabidopsis thaliana (Mouse-ear cress): LOH3, Ceramide synthase 1 LOH3 (Q6NQI8; physiological direction left-to-right; experimental; PMID:21666002, PMID:21883234, PMID:26635357)
- Homo sapiens (Human): CERS6, Ceramide synthase 6 (Q6ZMG9; physiological direction left-to-right; experimental; PMID:31916624); CERS5, Ceramide synthase 5 (Q8N5B7; physiological direction left-to-right; experimental; PMID:31916624)
- Mus musculus (Mouse): Cers6, Ceramide synthase 6 (Q8C172; physiological direction left-to-right; by similarity); Cers5, Ceramide synthase 5 (Q9D6K9; physiological direction left-to-right; by similarity)

Literature: PMID:31916624, PMID:26635357

These participants make up RHEA:64008: (4R)-hydroxysphinganine + hexadecanoyl-CoA = N-hexadecanoyl-(4R)-hydroxysphinganine + CoA + H(+)
Specific form of: (4R)-hydroxysphinganine + a fatty acyl-CoA = an N-acyl-(4R)-4-hydroxysphinganine + CoA + H(+) (RHEA:35651); a sphingoid base + hexadecanoyl-CoA = an N-hexadecanoyl-sphingoid base + CoA + H(+) (RHEA:61472)
